Reaction: C40 Medium chain length aliphatic Polyhydroxyalcanoate (MNXM1092044) [side 1] = C40 Medium chain length aliphatic Polyhydroxyalcanoate (MNXM1092044) [side 2]
Mass and charge balanced. Transport between compartments.
Compounds:
- C40 Medium chain length aliphatic Polyhydroxyalcanoate (MNXM1092044; biggM:C40aPHA)

The same reaction in each source database:
- BiGG: C40 Medium chain length aliphatic Polyhydroxyalcanoate [model boundary] = C40 Medium chain length aliphatic Polyhydroxyalcanoate [cytosol]

Names: C40aPHA demand

Source identifiers: BiGG DM_C40aPHA_c
MetaNetX MNXR155874
